CSDE1 (cold shock domain containing E1, RNA-binding)
Signalling relations curated in SPIKE. Organism: Homo sapiens.

Interacts with: PRKAB1 (Y2H) [PMID 17145710, 17353931]; PIK3R1 [PMID 17474147]; HLA-B (IP) [PMID 17353931]; PAK2 (Y2H) [PMID 17145710, 17353931]; WNK1 (Y2H) [PMID 20936779]; NCK1 [PMID 17474147]; MCC (Y2H) [PMID 17145710]; TNFRSF10D (Y2H) [PMID 17145710, 17353931]; STT3A (Y2H) [PMID 16169070, 17145710]; TRAF6 (Y2H) [PMID 17145710, 17353931]